RHEA:13697: ribokinase

Enzyme classification: EC 2.7.1.15, ribokinase
Equation: D-ribose + ATP = D-ribose 5-phosphate + ADP + H(+)
Left side:
- D-ribose [D-ribofuranose]: CHEBI:47013; formula C5H10O5, charge 0; SMILES OC[C@H]1OC(O)[C@H](O)[C@@H]1O
- ATP [ATP(4−)]: CHEBI:30616; formula C10H12N5O13P3, charge -4; SMILES Nc1ncnc2c1ncn2[C@@H]1O[C@H](COP(=O)([O-])OP(=O)([O-])OP(=O)([O-])[O-])[C@@H](O)[C@H]1O
Right side:
- D-ribose 5-phosphate [D-ribofuranose 5-phosphate(2−)]: CHEBI:78346; formula C5H9O8P, charge -2; SMILES O=P([O-])([O-])OC[C@H]1OC(O)[C@H](O)[C@@H]1O
- ADP [ADP(3−)]: CHEBI:456216; formula C10H12N5O10P2, charge -3; SMILES Nc1ncnc2c1ncn2[C@@H]1O[C@H](COP(=O)([O-])OP(=O)([O-])[O-])[C@@H](O)[C@H]1O
- H(+) [hydron]: CHEBI:15378; formula H, charge 1; SMILES [H+]
Reaction SMILES (left to right): OC[C@H]1OC(O)[C@H](O)[C@@H]1O.NC1=NC=NC2=C1N=CN2[C@@H]1O[C@H](COP(=O)([O-])OP(=O)([O-])OP(=O)([O-])[O-])[C@@H](O)[C@H]1O>>O=P([O-])([O-])OC[C@H]1OC(O)[C@H](O)[C@@H]1O.NC1=NC=NC2=C1N=CN2[C@@H]1O[C@H](COP(=O)([O-])OP(=O)([O-])[O-])[C@@H](O)[C@H]1O.[H+]
Status: approved, chemically balanced.
Gene Ontology function: GO:0004747 ribokinase activity
Cross-references: Reactome R-HSA-8955844.4; EcoCyc RIBOKIN-RXN; MetaCyc RIBOKIN-RXN; KEGG R01051

Enzymes curated in Swiss-Prot (18 proteins, 17 organisms):
- Arabidopsis thaliana (Mouse-ear cress): RBSK, Ribokinase (A1A6H3; experimental; PMID:27601466)
- Bacillus subtilis (strain 168): ccrZ, Cell cycle regulator CcrZ (C0SPC1; experimental; PMID:35576203); rbsK, Ribokinase (P36945; by sequence model)
- Escherichia coli (strain K12): rbsK, Ribokinase (P0A9J6; experimental; PMID:11563694, PMID:16784868, PMID:3011794)
- Homo sapiens (Human): RBKS, Ribokinase (Q9H477; experimental; PMID:17585908)
- Leishmania major: LMJF_27_0420, Ribokinase (E9AD19; experimental; PMID:17558452)
- Staphylococcus aureus (strain COL): rbsK, Ribokinase (A0A0H2WZY4; experimental; PMID:22198595)
- Dictyostelium discoideum (Social amoeba): rbsk, Ribokinase (Q54UQ4; by sequence model)
- Escherichia coli O157:H7: rbsK, Ribokinase (P0A9J7; by sequence model)
- Fructilactobacillus sanfranciscensis (strain ATCC 27651 / DSM 20451 / JCM 5668 / CCUG 30143 / KCTC 3205 / NCIMB 702811 / NRRL B-3934 / L-12) (Lactobacillus sanfranciscensis): rbsK/rbiA, Bifunctional ribokinase/ribose-5-phosphate isomerase A (P83534; by similarity)
- Haemophilus influenzae (strain ATCC 51907 / DSM 11121 / KW20 / Rd): rbsK, Ribokinase (P44331; by sequence model)
- Halalkalibacterium halodurans (strain ATCC BAA-125 / DSM 18197 / FERM 7344 / JCM 9153 / C-125) (Bacillus halodurans): rbsK, Ribokinase (Q9K6K1; by sequence model)
- Lactococcus lactis subsp. lactis (strain IL1403) (Streptococcus lactis): rbsK, Ribokinase (Q9CF42; by sequence model)
- Mus musculus (Mouse): Rbks, Ribokinase (Q8R1Q9; by sequence model)
- Saccharomyces cerevisiae (strain ATCC 204508 / S288c) (Baker's yeast): RBK1, Ribokinase (P25332; by sequence model)
- Schizosaccharomyces pombe (strain 972 / ATCC 24843) (Fission yeast): rbk1, Ribokinase (O60116; by sequence model)
- Streptococcus pneumoniae (strain ATCC BAA-255 / R6): ccrZ, Cell cycle regulator CcrZ (Q8DQV8; by similarity)
- Streptococcus pneumoniae serotype 2 (strain D39 / NCTC 7466): ccrZ, Cell cycle regulator CcrZ (A0A0H2ZQL5; by similarity)

Literature: PMID:11563694, PMID:3011794, PMID:17558452, PMID:17585908, PMID:16784868
